Hayer2005_AMPAR_traff_model1 (BioModels MODEL9086518048) (part 5 of 7)

Publication: PMID 16110334

195. PP2B_slash_CaM_Ca_n_minus_CaNAB_slash_PP2B_sbo_12_sbc__2: PP2B_slash_CaM_Ca_n_minus_CaNAB_slash_PP2B_sbo_12_sbc__slash_PP2B_sbo_12_sbc__cplx [geometry] => AMPAR_memb_slash_A831_star__B831_star_845_star_ [geometry_sbo_1_sbc_] + PP2B_slash_CaM_Ca_n_minus_CaNAB [geometry]
   rate = k3 * PP2B_slash_CaM_Ca_n_minus_CaNAB_slash_PP2B_sbo_12_sbc__slash_PP2B_sbo_12_sbc__cplx
   with k3 = 1.8e-16 litre second^-1
196. PP2B_slash_CaM_Ca_n_minus_CaNAB_slash_PP2B_sbo_13_sbc__1: AMPAR_memb_slash_A835_star_845_star__B835_star_845_star_ [geometry_sbo_1_sbc_] + PP2B_slash_CaM_Ca_n_minus_CaNAB [geometry] <=> PP2B_slash_CaM_Ca_n_minus_CaNAB_slash_PP2B_sbo_13_sbc__slash_PP2B_sbo_13_sbc__cplx [geometry]
   rate = k1 * AMPAR_memb_slash_A835_star_845_star__B835_star_845_star_ * PP2B_slash_CaM_Ca_n_minus_CaNAB - k2 * PP2B_slash_CaM_Ca_n_minus_CaNAB_slash_PP2B_sbo_13_sbc__slash_PP2B_sbo_13_sbc__cplx
   with k1 = 2.01182e-17 litre^2 10^-6 mole^-1 second^-1, k2 = 7.2e-16 litre second^-1
197. PP2B_slash_CaM_Ca_n_minus_CaNAB_slash_PP2B_sbo_13_sbc__2: PP2B_slash_CaM_Ca_n_minus_CaNAB_slash_PP2B_sbo_13_sbc__slash_PP2B_sbo_13_sbc__cplx [geometry] => AMPAR_memb_slash_A831_star_845_star__B831_star_ [geometry_sbo_1_sbc_] + PP2B_slash_CaM_Ca_n_minus_CaNAB [geometry]
   rate = k3 * PP2B_slash_CaM_Ca_n_minus_CaNAB_slash_PP2B_sbo_13_sbc__slash_PP2B_sbo_13_sbc__cplx
   with k3 = 1.8e-16 litre second^-1
198. PP2B_slash_CaM_Ca_n_minus_CaNAB_slash_PP2B_sbo_14_sbc__1: AMPAR_memb_slash_A831_star_845_star__B831_star_ [geometry_sbo_1_sbc_] + PP2B_slash_CaM_Ca_n_minus_CaNAB [geometry] <=> PP2B_slash_CaM_Ca_n_minus_CaNAB_slash_PP2B_sbo_14_sbc__slash_PP2B_sbo_14_sbc__cplx [geometry]
   rate = k1 * AMPAR_memb_slash_A831_star_845_star__B831_star_ * PP2B_slash_CaM_Ca_n_minus_CaNAB - k2 * PP2B_slash_CaM_Ca_n_minus_CaNAB_slash_PP2B_sbo_14_sbc__slash_PP2B_sbo_14_sbc__cplx
   with k1 = 2.01182e-17 litre^2 10^-6 mole^-1 second^-1, k2 = 7.2e-16 litre second^-1
199. PP2B_slash_CaM_Ca_n_minus_CaNAB_slash_PP2B_sbo_14_sbc__2: PP2B_slash_CaM_Ca_n_minus_CaNAB_slash_PP2B_sbo_14_sbc__slash_PP2B_sbo_14_sbc__cplx [geometry] => AMPAR_memb_slash_A831_star__B831_star_ [geometry_sbo_1_sbc_] + PP2B_slash_CaM_Ca_n_minus_CaNAB [geometry]
   rate = k3 * PP2B_slash_CaM_Ca_n_minus_CaNAB_slash_PP2B_sbo_14_sbc__slash_PP2B_sbo_14_sbc__cplx
   with k3 = 1.8e-16 litre second^-1
200. PP2B_slash_CaM_Ca_n_minus_CaNAB_slash_PP2B_sbo_15_sbc__1: AMPAR_memb_slash_A831_star__B831_star_845_star_ [geometry_sbo_1_sbc_] + PP2B_slash_CaM_Ca_n_minus_CaNAB [geometry] <=> PP2B_slash_CaM_Ca_n_minus_CaNAB_slash_PP2B_sbo_15_sbc__slash_PP2B_sbo_15_sbc__cplx [geometry]
   rate = k1 * AMPAR_memb_slash_A831_star__B831_star_845_star_ * PP2B_slash_CaM_Ca_n_minus_CaNAB - k2 * PP2B_slash_CaM_Ca_n_minus_CaNAB_slash_PP2B_sbo_15_sbc__slash_PP2B_sbo_15_sbc__cplx
   with k1 = 2.01182e-17 litre^2 10^-6 mole^-1 second^-1, k2 = 7.2e-16 litre second^-1
201. PP2B_slash_CaM_Ca_n_minus_CaNAB_slash_PP2B_sbo_15_sbc__2: PP2B_slash_CaM_Ca_n_minus_CaNAB_slash_PP2B_sbo_15_sbc__slash_PP2B_sbo_15_sbc__cplx [geometry] => AMPAR_memb_slash_A831_star__B831_star_ [geometry_sbo_1_sbc_] + PP2B_slash_CaM_Ca_n_minus_CaNAB [geometry]
   rate = k3 * PP2B_slash_CaM_Ca_n_minus_CaNAB_slash_PP2B_sbo_15_sbc__slash_PP2B_sbo_15_sbc__cplx
   with k3 = 1.8e-16 litre second^-1
202. PP2B_slash_CaM_Ca_n_minus_CaNAB_slash_dephosph_neurogranin_PSD_1: CaM_slash_neurogranin_star__PSD [geometry_sbo_1_sbc_] + PP2B_slash_CaM_Ca_n_minus_CaNAB [geometry] <=> PP2B_slash_CaM_Ca_n_minus_CaNAB_slash_dephosph_neurogranin_PSD_slash_dephosph_neurogranin_PSD_cplx [geometry]
   rate = k1 * CaM_slash_neurogranin_star__PSD * PP2B_slash_CaM_Ca_n_minus_CaNAB - k2 * PP2B_slash_CaM_Ca_n_minus_CaNAB_slash_dephosph_neurogranin_PSD_slash_dephosph_neurogranin_PSD_cplx
   with k1 = 3.33601e-18 litre^2 10^-6 mole^-1 second^-1, k2 = 2.403e-16 litre second^-1
   From Seki et al ABB 316(2):673-679
203. PP2B_slash_CaM_Ca_n_minus_CaNAB_slash_dephosph_neurogranin_PSD_2: PP2B_slash_CaM_Ca_n_minus_CaNAB_slash_dephosph_neurogranin_PSD_slash_dephosph_neurogranin_PSD_cplx [geometry] => CaM_slash_neurogranin_PSD [geometry_sbo_1_sbc_] + PP2B_slash_CaM_Ca_n_minus_CaNAB [geometry]
   rate = k3 * PP2B_slash_CaM_Ca_n_minus_CaNAB_slash_dephosph_neurogranin_PSD_slash_dephosph_neurogranin_PSD_cplx
   with k3 = 6.03e-17 litre second^-1
204. PKA_slash_PKA_minus_active_slash_phosph_minus_PDE_1: AC_slash_cAMP_minus_PDE [geometry] + PKA_slash_PKA_minus_active [geometry] <=> PKA_slash_PKA_minus_active_slash_phosph_minus_PDE_slash_phosph_minus_PDE_cplx [geometry]
   rate = k1 * AC_slash_cAMP_minus_PDE * PKA_slash_PKA_minus_active - k2 * PKA_slash_PKA_minus_active_slash_phosph_minus_PDE_slash_phosph_minus_PDE_cplx
   with k1 = 5.39995e-16 litre^2 10^-6 mole^-1 second^-1, k2 = 3.24e-15 litre second^-1
   Same rates as PKA-phosph-I1
205. PKA_slash_PKA_minus_active_slash_phosph_minus_PDE_2: PKA_slash_PKA_minus_active_slash_phosph_minus_PDE_slash_phosph_minus_PDE_cplx [geometry] => AC_slash_cAMP_minus_PDE_star_ [geometry] + PKA_slash_PKA_minus_active [geometry]
   rate = k3 * PKA_slash_PKA_minus_active_slash_phosph_minus_PDE_slash_phosph_minus_PDE_cplx
   with k3 = 8.1e-16 litre second^-1
206. PKA_slash_PKA_minus_active_slash_PKA_minus_phosph_minus_I1_1: PP1_slash_I1 [geometry] + PKA_slash_PKA_minus_active [geometry] <=> PKA_slash_PKA_minus_active_slash_PKA_minus_phosph_minus_I1_slash_PKA_minus_phosph_minus_I1_cplx [geometry]
   rate = k1 * PP1_slash_I1 * PKA_slash_PKA_minus_active - k2 * PKA_slash_PKA_minus_active_slash_PKA_minus_phosph_minus_I1_slash_PKA_minus_phosph_minus_I1_cplx
   with k1 = 5.39995e-16 litre^2 10^-6 mole^-1 second^-1, k2 = 3.24e-15 litre second^-1
   #s from Bramson et al CRC crit rev Biochem 15:2 93-124. They have a huge list of peptide substrates and I have chosen high-ish rates. These consts give too much PKA activity, so lower Vmax 1/3. Now, k1 = 3e-5, k2 = 36, k3 = 9 (still pretty fast). Also lower Km 1/3 so k1 = 1e-5 Cohen et al FEBS Lett 76:182-86 1977 say rate =30% PKA act on phosphokinase beta.
207. PKA_slash_PKA_minus_active_slash_PKA_minus_phosph_minus_I1_2: PKA_slash_PKA_minus_active_slash_PKA_minus_phosph_minus_I1_slash_PKA_minus_phosph_minus_I1_cplx [geometry] => PP1_slash_I1_star_ [geometry] + PKA_slash_PKA_minus_active [geometry]
   rate = k3 * PKA_slash_PKA_minus_active_slash_PKA_minus_phosph_minus_I1_slash_PKA_minus_phosph_minus_I1_cplx
   with k3 = 8.1e-16 litre second^-1
208. PKA_slash_PKA_minus_active_slash_PKA_minus_phosph_minus_I1_PSD_1: PP1_PSD_slash_I1 [geometry_sbo_1_sbc_] + PKA_slash_PKA_minus_active [geometry] <=> PKA_slash_PKA_minus_active_slash_PKA_minus_phosph_minus_I1_PSD_slash_PKA_minus_phosph_minus_I1_PSD_cplx [geometry]
   rate = k1 * PP1_PSD_slash_I1 * PKA_slash_PKA_minus_active - k2 * PKA_slash_PKA_minus_active_slash_PKA_minus_phosph_minus_I1_PSD_slash_PKA_minus_phosph_minus_I1_PSD_cplx
   with k1 = 5.99994e-17 litre^2 10^-6 mole^-1 second^-1, k2 = 3.24e-15 litre second^-1
209. PKA_slash_PKA_minus_active_slash_PKA_minus_phosph_minus_I1_PSD_2: PKA_slash_PKA_minus_active_slash_PKA_minus_phosph_minus_I1_PSD_slash_PKA_minus_phosph_minus_I1_PSD_cplx [geometry] => PP1_PSD_slash_I1_star_ [geometry_sbo_1_sbc_] + PKA_slash_PKA_minus_active [geometry]
   rate = k3 * PKA_slash_PKA_minus_active_slash_PKA_minus_phosph_minus_I1_PSD_slash_PKA_minus_phosph_minus_I1_PSD_cplx
   with k3 = 8.1e-16 litre second^-1
210. PKA_slash_PKA_minus_active_slash_PKA_sbo_17_sbc__1: AMPAR_slash_A_B [geometry] + PKA_slash_PKA_minus_active [geometry] <=> PKA_slash_PKA_minus_active_slash_PKA_sbo_17_sbc__slash_PKA_sbo_17_sbc__cplx [geometry]
   rate = k1 * AMPAR_slash_A_B * PKA_slash_PKA_minus_active - k2 * PKA_slash_PKA_minus_active_slash_PKA_sbo_17_sbc__slash_PKA_sbo_17_sbc__cplx
   with k1 = 3.5999e-16 litre^2 10^-6 mole^-1 second^-1, k2 = 2.16e-15 litre second^-1
211. PKA_slash_PKA_minus_active_slash_PKA_sbo_17_sbc__2: PKA_slash_PKA_minus_active_slash_PKA_sbo_17_sbc__slash_PKA_sbo_17_sbc__cplx [geometry] => AMPAR_slash_A845_star__B [geometry] + PKA_slash_PKA_minus_active [geometry]
   rate = k3 * PKA_slash_PKA_minus_active_slash_PKA_sbo_17_sbc__slash_PKA_sbo_17_sbc__cplx
   with k3 = 5.4e-16 litre second^-1
212. PKA_slash_PKA_minus_active_slash_PKA_sbo_16_sbc__1: AMPAR_slash_A831_star__B [geometry] + PKA_slash_PKA_minus_active [geometry] <=> PKA_slash_PKA_minus_active_slash_PKA_sbo_16_sbc__slash_PKA_sbo_16_sbc__cplx [geometry]
   rate = k1 * AMPAR_slash_A831_star__B * PKA_slash_PKA_minus_active - k2 * PKA_slash_PKA_minus_active_slash_PKA_sbo_16_sbc__slash_PKA_sbo_16_sbc__cplx
   with k1 = 3.5999e-16 litre^2 10^-6 mole^-1 second^-1, k2 = 2.16e-15 litre second^-1
213. PKA_slash_PKA_minus_active_slash_PKA_sbo_16_sbc__2: PKA_slash_PKA_minus_active_slash_PKA_sbo_16_sbc__slash_PKA_sbo_16_sbc__cplx [geometry] => AMPAR_slash_A831_star_845_star__B [geometry] + PKA_slash_PKA_minus_active [geometry]
   rate = k3 * PKA_slash_PKA_minus_active_slash_PKA_sbo_16_sbc__slash_PKA_sbo_16_sbc__cplx
   with k3 = 5.4e-16 litre second^-1
214. PKA_slash_PKA_minus_active_slash_PKA_sbo_18_sbc__1: AMPAR_slash_A_B831_star_ [geometry] + PKA_slash_PKA_minus_active [geometry] <=> PKA_slash_PKA_minus_active_slash_PKA_sbo_18_sbc__slash_PKA_sbo_18_sbc__cplx [geometry]
   rate = k1 * AMPAR_slash_A_B831_star_ * PKA_slash_PKA_minus_active - k2 * PKA_slash_PKA_minus_active_slash_PKA_sbo_18_sbc__slash_PKA_sbo_18_sbc__cplx
   with k1 = 3.5999e-16 litre^2 10^-6 mole^-1 second^-1, k2 = 2.16e-15 litre second^-1
215. PKA_slash_PKA_minus_active_slash_PKA_sbo_18_sbc__2: PKA_slash_PKA_minus_active_slash_PKA_sbo_18_sbc__slash_PKA_sbo_18_sbc__cplx [geometry] => AMPAR_slash_A845_star__B831_star_ [geometry] + PKA_slash_PKA_minus_active [geometry]
   rate = k3 * PKA_slash_PKA_minus_active_slash_PKA_sbo_18_sbc__slash_PKA_sbo_18_sbc__cplx
   with k3 = 5.4e-16 litre second^-1
216. PKA_slash_PKA_minus_active_slash_PKA_sbo_19_sbc__1: AMPAR_slash_A831_star__B831_star_ [geometry] + PKA_slash_PKA_minus_active [geometry] <=> PKA_slash_PKA_minus_active_slash_PKA_sbo_19_sbc__slash_PKA_sbo_19_sbc__cplx [geometry]
   rate = k1 * AMPAR_slash_A831_star__B831_star_ * PKA_slash_PKA_minus_active - k2 * PKA_slash_PKA_minus_active_slash_PKA_sbo_19_sbc__slash_PKA_sbo_19_sbc__cplx
   with k1 = 3.5999e-16 litre^2 10^-6 mole^-1 second^-1, k2 = 2.16e-15 litre second^-1
217. PKA_slash_PKA_minus_active_slash_PKA_sbo_19_sbc__2: PKA_slash_PKA_minus_active_slash_PKA_sbo_19_sbc__slash_PKA_sbo_19_sbc__cplx [geometry] => AMPAR_slash_A831_star_845_star__B831_star_ [geometry] + PKA_slash_PKA_minus_active [geometry]
   rate = k3 * PKA_slash_PKA_minus_active_slash_PKA_sbo_19_sbc__slash_PKA_sbo_19_sbc__cplx
   with k3 = 5.4e-16 litre second^-1
218. PKA_slash_PKA_minus_active_slash_PKA_sbo_20_sbc__1: AMPAR_slash_A_B [geometry] + PKA_slash_PKA_minus_active [geometry] <=> PKA_slash_PKA_minus_active_slash_PKA_sbo_20_sbc__slash_PKA_sbo_20_sbc__cplx [geometry]
   rate = k1 * AMPAR_slash_A_B * PKA_slash_PKA_minus_active - k2 * PKA_slash_PKA_minus_active_slash_PKA_sbo_20_sbc__slash_PKA_sbo_20_sbc__cplx
   with k1 = 3.5999e-16 litre^2 10^-6 mole^-1 second^-1, k2 = 2.16e-15 litre second^-1
219. PKA_slash_PKA_minus_active_slash_PKA_sbo_20_sbc__2: PKA_slash_PKA_minus_active_slash_PKA_sbo_20_sbc__slash_PKA_sbo_20_sbc__cplx [geometry] => AMPAR_slash_A_B845_star_ [geometry] + PKA_slash_PKA_minus_active [geometry]
   rate = k3 * PKA_slash_PKA_minus_active_slash_PKA_sbo_20_sbc__slash_PKA_sbo_20_sbc__cplx
   with k3 = 5.4e-16 litre second^-1
220. PKA_slash_PKA_minus_active_slash_PKA_sbo_21_sbc__1: AMPAR_slash_A831_star__B [geometry] + PKA_slash_PKA_minus_active [geometry] <=> PKA_slash_PKA_minus_active_slash_PKA_sbo_21_sbc__slash_PKA_sbo_21_sbc__cplx [geometry]
   rate = k1 * AMPAR_slash_A831_star__B * PKA_slash_PKA_minus_active - k2 * PKA_slash_PKA_minus_active_slash_PKA_sbo_21_sbc__slash_PKA_sbo_21_sbc__cplx
   with k1 = 3.5999e-16 litre^2 10^-6 mole^-1 second^-1, k2 = 2.16e-15 litre second^-1
221. PKA_slash_PKA_minus_active_slash_PKA_sbo_21_sbc__2: PKA_slash_PKA_minus_active_slash_PKA_sbo_21_sbc__slash_PKA_sbo_21_sbc__cplx [geometry] => AMPAR_slash_A831_star__B845_star_ [geometry] + PKA_slash_PKA_minus_active [geometry]
   rate = k3 * PKA_slash_PKA_minus_active_slash_PKA_sbo_21_sbc__slash_PKA_sbo_21_sbc__cplx
   with k3 = 5.4e-16 litre second^-1
222. PKA_slash_PKA_minus_active_slash_PKA_sbo_22_sbc__1: AMPAR_slash_A_B831_star_ [geometry] + PKA_slash_PKA_minus_active [geometry] <=> PKA_slash_PKA_minus_active_slash_PKA_sbo_22_sbc__slash_PKA_sbo_22_sbc__cplx [geometry]
   rate = k1 * AMPAR_slash_A_B831_star_ * PKA_slash_PKA_minus_active - k2 * PKA_slash_PKA_minus_active_slash_PKA_sbo_22_sbc__slash_PKA_sbo_22_sbc__cplx
   with k1 = 3.5999e-16 litre^2 10^-6 mole^-1 second^-1, k2 = 2.16e-15 litre second^-1
223. PKA_slash_PKA_minus_active_slash_PKA_sbo_22_sbc__2: PKA_slash_PKA_minus_active_slash_PKA_sbo_22_sbc__slash_PKA_sbo_22_sbc__cplx [geometry] => AMPAR_slash_A_B831_star_845_star_ [geometry] + PKA_slash_PKA_minus_active [geometry]
   rate = k3 * PKA_slash_PKA_minus_active_slash_PKA_sbo_22_sbc__slash_PKA_sbo_22_sbc__cplx
   with k3 = 5.4e-16 litre second^-1
224. PKA_slash_PKA_minus_active_slash_PKA_sbo_23_sbc__1: AMPAR_slash_A831_star__B831_star_ [geometry] + PKA_slash_PKA_minus_active [geometry] <=> PKA_slash_PKA_minus_active_slash_PKA_sbo_23_sbc__slash_PKA_sbo_23_sbc__cplx [geometry]
   rate = k1 * AMPAR_slash_A831_star__B831_star_ * PKA_slash_PKA_minus_active - k2 * PKA_slash_PKA_minus_active_slash_PKA_sbo_23_sbc__slash_PKA_sbo_23_sbc__cplx
   with k1 = 3.5999e-16 litre^2 10^-6 mole^-1 second^-1, k2 = 2.16e-15 litre second^-1
225. PKA_slash_PKA_minus_active_slash_PKA_sbo_23_sbc__2: PKA_slash_PKA_minus_active_slash_PKA_sbo_23_sbc__slash_PKA_sbo_23_sbc__cplx [geometry] => AMPAR_slash_A831_star__B831_star_845_star_ [geometry] + PKA_slash_PKA_minus_active [geometry]
   rate = k3 * PKA_slash_PKA_minus_active_slash_PKA_sbo_23_sbc__slash_PKA_sbo_23_sbc__cplx
   with k3 = 5.4e-16 litre second^-1
226. PKA_slash_PKA_minus_active_slash_PKA_sbo_24_sbc__1: AMPAR_slash_A_B845_star_ [geometry] + PKA_slash_PKA_minus_active [geometry] <=> PKA_slash_PKA_minus_active_slash_PKA_sbo_24_sbc__slash_PKA_sbo_24_sbc__cplx [geometry]
   rate = k1 * AMPAR_slash_A_B845_star_ * PKA_slash_PKA_minus_active - k2 * PKA_slash_PKA_minus_active_slash_PKA_sbo_24_sbc__slash_PKA_sbo_24_sbc__cplx
   with k1 = 3.5999e-16 litre^2 10^-6 mole^-1 second^-1, k2 = 2.16e-15 litre second^-1
227. PKA_slash_PKA_minus_active_slash_PKA_sbo_24_sbc__2: PKA_slash_PKA_minus_active_slash_PKA_sbo_24_sbc__slash_PKA_sbo_24_sbc__cplx [geometry] => AMPAR_slash_A845_star__B845_star_ [geometry] + PKA_slash_PKA_minus_active [geometry]
   rate = k3 * PKA_slash_PKA_minus_active_slash_PKA_sbo_24_sbc__slash_PKA_sbo_24_sbc__cplx
   with k3 = 5.4e-16 litre second^-1
228. PKA_slash_PKA_minus_active_slash_PKA_sbo_25_sbc__1: AMPAR_slash_A831_star__B845_star_ [geometry] + PKA_slash_PKA_minus_active [geometry] <=> PKA_slash_PKA_minus_active_slash_PKA_sbo_25_sbc__slash_PKA_sbo_25_sbc__cplx [geometry]
   rate = k1 * AMPAR_slash_A831_star__B845_star_ * PKA_slash_PKA_minus_active - k2 * PKA_slash_PKA_minus_active_slash_PKA_sbo_25_sbc__slash_PKA_sbo_25_sbc__cplx
   with k1 = 3.5999e-16 litre^2 10^-6 mole^-1 second^-1, k2 = 2.16e-15 litre second^-1
229. PKA_slash_PKA_minus_active_slash_PKA_sbo_25_sbc__2: PKA_slash_PKA_minus_active_slash_PKA_sbo_25_sbc__slash_PKA_sbo_25_sbc__cplx [geometry] => AMPAR_slash_A831_star_845_star__B845_star_ [geometry] + PKA_slash_PKA_minus_active [geometry]
   rate = k3 * PKA_slash_PKA_minus_active_slash_PKA_sbo_25_sbc__slash_PKA_sbo_25_sbc__cplx
   with k3 = 5.4e-16 litre second^-1
230. PKA_slash_PKA_minus_active_slash_PKA_sbo_26_sbc__1: AMPAR_slash_A_B831_star_845_star_ [geometry] + PKA_slash_PKA_minus_active [geometry] <=> PKA_slash_PKA_minus_active_slash_PKA_sbo_26_sbc__slash_PKA_sbo_26_sbc__cplx [geometry]
   rate = k1 * AMPAR_slash_A_B831_star_845_star_ * PKA_slash_PKA_minus_active - k2 * PKA_slash_PKA_minus_active_slash_PKA_sbo_26_sbc__slash_PKA_sbo_26_sbc__cplx
   with k1 = 3.5999e-16 litre^2 10^-6 mole^-1 second^-1, k2 = 2.16e-15 litre second^-1
231. PKA_slash_PKA_minus_active_slash_PKA_sbo_26_sbc__2: PKA_slash_PKA_minus_active_slash_PKA_sbo_26_sbc__slash_PKA_sbo_26_sbc__cplx [geometry] => AMPAR_slash_A845_star__B831_star_845_star_ [geometry] + PKA_slash_PKA_minus_active [geometry]
   rate = k3 * PKA_slash_PKA_minus_active_slash_PKA_sbo_26_sbc__slash_PKA_sbo_26_sbc__cplx
   with k3 = 5.4e-16 litre second^-1
232. PKA_slash_PKA_minus_active_slash_PKA_sbo_27_sbc__1: AMPAR_slash_A831_star__B831_star_845_star_ [geometry] + PKA_slash_PKA_minus_active [geometry] <=> PKA_slash_PKA_minus_active_slash_PKA_sbo_27_sbc__slash_PKA_sbo_27_sbc__cplx [geometry]
   rate = k1 * AMPAR_slash_A831_star__B831_star_845_star_ * PKA_slash_PKA_minus_active - k2 * PKA_slash_PKA_minus_active_slash_PKA_sbo_27_sbc__slash_PKA_sbo_27_sbc__cplx
   with k1 = 3.5999e-16 litre^2 10^-6 mole^-1 second^-1, k2 = 2.16e-15 litre second^-1
233. PKA_slash_PKA_minus_active_slash_PKA_sbo_27_sbc__2: PKA_slash_PKA_minus_active_slash_PKA_sbo_27_sbc__slash_PKA_sbo_27_sbc__cplx [geometry] => AMPAR_slash_A835_star_845_star__B835_star_845_star_ [geometry] + PKA_slash_PKA_minus_active [geometry]
   rate = k3 * PKA_slash_PKA_minus_active_slash_PKA_sbo_27_sbc__slash_PKA_sbo_27_sbc__cplx
   with k3 = 5.4e-16 litre second^-1
234. PKA_slash_PKA_minus_active_slash_PKA_sbo_28_sbc__1: AMPAR_slash_A845_star__B [geometry] + PKA_slash_PKA_minus_active [geometry] <=> PKA_slash_PKA_minus_active_slash_PKA_sbo_28_sbc__slash_PKA_sbo_28_sbc__cplx [geometry]
   rate = k1 * AMPAR_slash_A845_star__B * PKA_slash_PKA_minus_active - k2 * PKA_slash_PKA_minus_active_slash_PKA_sbo_28_sbc__slash_PKA_sbo_28_sbc__cplx
   with k1 = 3.5999e-16 litre^2 10^-6 mole^-1 second^-1, k2 = 2.16e-15 litre second^-1
235. PKA_slash_PKA_minus_active_slash_PKA_sbo_28_sbc__2: PKA_slash_PKA_minus_active_slash_PKA_sbo_28_sbc__slash_PKA_sbo_28_sbc__cplx [geometry] => AMPAR_slash_A845_star__B845_star_ [geometry] + PKA_slash_PKA_minus_active [geometry]
   rate = k3 * PKA_slash_PKA_minus_active_slash_PKA_sbo_28_sbc__slash_PKA_sbo_28_sbc__cplx
   with k3 = 5.4e-16 litre second^-1
236. PKA_slash_PKA_minus_active_slash_PKA_sbo_29_sbc__1: AMPAR_slash_A831_star_845_star__B [geometry] + PKA_slash_PKA_minus_active [geometry] <=> PKA_slash_PKA_minus_active_slash_PKA_sbo_29_sbc__slash_PKA_sbo_29_sbc__cplx [geometry]
   rate = k1 * AMPAR_slash_A831_star_845_star__B * PKA_slash_PKA_minus_active - k2 * PKA_slash_PKA_minus_active_slash_PKA_sbo_29_sbc__slash_PKA_sbo_29_sbc__cplx
   with k1 = 3.5999e-16 litre^2 10^-6 mole^-1 second^-1, k2 = 2.16e-15 litre second^-1
237. PKA_slash_PKA_minus_active_slash_PKA_sbo_29_sbc__2: PKA_slash_PKA_minus_active_slash_PKA_sbo_29_sbc__slash_PKA_sbo_29_sbc__cplx [geometry] => AMPAR_slash_A831_star_845_star__B845_star_ [geometry] + PKA_slash_PKA_minus_active [geometry]
   rate = k3 * PKA_slash_PKA_minus_active_slash_PKA_sbo_29_sbc__slash_PKA_sbo_29_sbc__cplx
   with k3 = 5.4e-16 litre second^-1
238. PKA_slash_PKA_minus_active_slash_PKA_sbo_30_sbc__1: AMPAR_slash_A845_star__B831_star_ [geometry] + PKA_slash_PKA_minus_active [geometry] <=> PKA_slash_PKA_minus_active_slash_PKA_sbo_30_sbc__slash_PKA_sbo_30_sbc__cplx [geometry]
   rate = k1 * AMPAR_slash_A845_star__B831_star_ * PKA_slash_PKA_minus_active - k2 * PKA_slash_PKA_minus_active_slash_PKA_sbo_30_sbc__slash_PKA_sbo_30_sbc__cplx
   with k1 = 3.5999e-16 litre^2 10^-6 mole^-1 second^-1, k2 = 2.16e-15 litre second^-1
239. PKA_slash_PKA_minus_active_slash_PKA_sbo_30_sbc__2: PKA_slash_PKA_minus_active_slash_PKA_sbo_30_sbc__slash_PKA_sbo_30_sbc__cplx [geometry] => AMPAR_slash_A845_star__B831_star_845_star_ [geometry] + PKA_slash_PKA_minus_active [geometry]
   rate = k3 * PKA_slash_PKA_minus_active_slash_PKA_sbo_30_sbc__slash_PKA_sbo_30_sbc__cplx
   with k3 = 5.4e-16 litre second^-1
240. PKA_slash_PKA_minus_active_slash_PKA_sbo_31_sbc__1: AMPAR_slash_A831_star_845_star__B831_star_ [geometry] + PKA_slash_PKA_minus_active [geometry] <=> PKA_slash_PKA_minus_active_slash_PKA_sbo_31_sbc__slash_PKA_sbo_31_sbc__cplx [geometry]
   rate = k1 * AMPAR_slash_A831_star_845_star__B831_star_ * PKA_slash_PKA_minus_active - k2 * PKA_slash_PKA_minus_active_slash_PKA_sbo_31_sbc__slash_PKA_sbo_31_sbc__cplx
   with k1 = 3.5999e-16 litre^2 10^-6 mole^-1 second^-1, k2 = 2.16e-15 litre second^-1
241. PKA_slash_PKA_minus_active_slash_PKA_sbo_31_sbc__2: PKA_slash_PKA_minus_active_slash_PKA_sbo_31_sbc__slash_PKA_sbo_31_sbc__cplx [geometry] => AMPAR_slash_A835_star_845_star__B835_star_845_star_ [geometry] + PKA_slash_PKA_minus_active [geometry]
   rate = k3 * PKA_slash_PKA_minus_active_slash_PKA_sbo_31_sbc__slash_PKA_sbo_31_sbc__cplx
   with k3 = 5.4e-16 litre second^-1
242. PKA_slash_PKA_minus_active_slash_PKA_1: AMPAR_memb_slash_A_B845_star_ [geometry_sbo_1_sbc_] + PKA_slash_PKA_minus_active [geometry] <=> PKA_slash_PKA_minus_active_slash_PKA_slash_PKA_cplx [geometry]
   rate = k1 * AMPAR_memb_slash_A_B845_star_ * PKA_slash_PKA_minus_active - k2 * PKA_slash_PKA_minus_active_slash_PKA_slash_PKA_cplx
   with k1 = 3.99989e-17 litre^2 10^-6 mole^-1 second^-1, k2 = 2.16e-15 litre second^-1
243. PKA_slash_PKA_minus_active_slash_PKA_2: PKA_slash_PKA_minus_active_slash_PKA_slash_PKA_cplx [geometry] => AMPAR_memb_slash_A845_star__B845_star_ [geometry_sbo_1_sbc_] + PKA_slash_PKA_minus_active [geometry]
   rate = k3 * PKA_slash_PKA_minus_active_slash_PKA_slash_PKA_cplx
   with k3 = 5.4e-16 litre second^-1
244. PKA_slash_PKA_minus_active_slash_PKA_sbo_1_sbc__1: AMPAR_memb_slash_A845_star__B [geometry_sbo_1_sbc_] + PKA_slash_PKA_minus_active [geometry] <=> PKA_slash_PKA_minus_active_slash_PKA_sbo_1_sbc__slash_PKA_sbo_1_sbc__cplx [geometry]
   rate = k1 * AMPAR_memb_slash_A845_star__B * PKA_slash_PKA_minus_active - k2 * PKA_slash_PKA_minus_active_slash_PKA_sbo_1_sbc__slash_PKA_sbo_1_sbc__cplx
   with k1 = 3.99989e-17 litre^2 10^-6 mole^-1 second^-1, k2 = 2.16e-15 litre second^-1
245. PKA_slash_PKA_minus_active_slash_PKA_sbo_1_sbc__2: PKA_slash_PKA_minus_active_slash_PKA_sbo_1_sbc__slash_PKA_sbo_1_sbc__cplx [geometry] => AMPAR_memb_slash_A845_star__B845_star_ [geometry_sbo_1_sbc_] + PKA_slash_PKA_minus_active [geometry]
   rate = k3 * PKA_slash_PKA_minus_active_slash_PKA_sbo_1_sbc__slash_PKA_sbo_1_sbc__cplx
   with k3 = 5.4e-16 litre second^-1
246. PKA_slash_PKA_minus_active_slash_PKA_sbo_2_sbc__1: AMPAR_memb_slash_A_B [geometry_sbo_1_sbc_] + PKA_slash_PKA_minus_active [geometry] <=> PKA_slash_PKA_minus_active_slash_PKA_sbo_2_sbc__slash_PKA_sbo_2_sbc__cplx [geometry]
   rate = k1 * AMPAR_memb_slash_A_B * PKA_slash_PKA_minus_active - k2 * PKA_slash_PKA_minus_active_slash_PKA_sbo_2_sbc__slash_PKA_sbo_2_sbc__cplx
   with k1 = 3.99989e-17 litre^2 10^-6 mole^-1 second^-1, k2 = 2.16e-15 litre second^-1
247. PKA_slash_PKA_minus_active_slash_PKA_sbo_2_sbc__2: PKA_slash_PKA_minus_active_slash_PKA_sbo_2_sbc__slash_PKA_sbo_2_sbc__cplx [geometry] => AMPAR_memb_slash_A845_star__B [geometry_sbo_1_sbc_] + PKA_slash_PKA_minus_active [geometry]
   rate = k3 * PKA_slash_PKA_minus_active_slash_PKA_sbo_2_sbc__slash_PKA_sbo_2_sbc__cplx
   with k3 = 5.4e-16 litre second^-1
248. PKA_slash_PKA_minus_active_slash_PKA_sbo_3_sbc__1: AMPAR_memb_slash_A_B [geometry_sbo_1_sbc_] + PKA_slash_PKA_minus_active [geometry] <=> PKA_slash_PKA_minus_active_slash_PKA_sbo_3_sbc__slash_PKA_sbo_3_sbc__cplx [geometry]
   rate = k1 * AMPAR_memb_slash_A_B * PKA_slash_PKA_minus_active - k2 * PKA_slash_PKA_minus_active_slash_PKA_sbo_3_sbc__slash_PKA_sbo_3_sbc__cplx
   with k1 = 3.99989e-17 litre^2 10^-6 mole^-1 second^-1, k2 = 2.16e-15 litre second^-1
249. PKA_slash_PKA_minus_active_slash_PKA_sbo_3_sbc__2: PKA_slash_PKA_minus_active_slash_PKA_sbo_3_sbc__slash_PKA_sbo_3_sbc__cplx [geometry] => AMPAR_memb_slash_A_B845_star_ [geometry_sbo_1_sbc_] + PKA_slash_PKA_minus_active [geometry]
   rate = k3 * PKA_slash_PKA_minus_active_slash_PKA_sbo_3_sbc__slash_PKA_sbo_3_sbc__cplx
   with k3 = 5.4e-16 litre second^-1
250. PKA_slash_PKA_minus_active_slash_PKA_sbo_4_sbc__1: AMPAR_memb_slash_A831_star__B845_star_ [geometry_sbo_1_sbc_] + PKA_slash_PKA_minus_active [geometry] <=> PKA_slash_PKA_minus_active_slash_PKA_sbo_4_sbc__slash_PKA_sbo_4_sbc__cplx [geometry]
   rate = k1 * AMPAR_memb_slash_A831_star__B845_star_ * PKA_slash_PKA_minus_active - k2 * PKA_slash_PKA_minus_active_slash_PKA_sbo_4_sbc__slash_PKA_sbo_4_sbc__cplx
   with k1 = 3.99989e-17 litre^2 10^-6 mole^-1 second^-1, k2 = 2.16e-15 litre second^-1
251. PKA_slash_PKA_minus_active_slash_PKA_sbo_4_sbc__2: PKA_slash_PKA_minus_active_slash_PKA_sbo_4_sbc__slash_PKA_sbo_4_sbc__cplx [geometry] => AMPAR_memb_slash_A831_star_845_star__B845_star_ [geometry_sbo_1_sbc_] + PKA_slash_PKA_minus_active [geometry]
   rate = k3 * PKA_slash_PKA_minus_active_slash_PKA_sbo_4_sbc__slash_PKA_sbo_4_sbc__cplx
   with k3 = 5.4e-16 litre second^-1
252. PKA_slash_PKA_minus_active_slash_PKA_sbo_5_sbc__1: AMPAR_memb_slash_A831_star_845_star__B [geometry_sbo_1_sbc_] + PKA_slash_PKA_minus_active [geometry] <=> PKA_slash_PKA_minus_active_slash_PKA_sbo_5_sbc__slash_PKA_sbo_5_sbc__cplx [geometry]
   rate = k1 * AMPAR_memb_slash_A831_star_845_star__B * PKA_slash_PKA_minus_active - k2 * PKA_slash_PKA_minus_active_slash_PKA_sbo_5_sbc__slash_PKA_sbo_5_sbc__cplx
   with k1 = 3.99989e-17 litre^2 10^-6 mole^-1 second^-1, k2 = 2.16e-15 litre second^-1
253. PKA_slash_PKA_minus_active_slash_PKA_sbo_5_sbc__2: PKA_slash_PKA_minus_active_slash_PKA_sbo_5_sbc__slash_PKA_sbo_5_sbc__cplx [geometry] => AMPAR_memb_slash_A831_star_845_star__B845_star_ [geometry_sbo_1_sbc_] + PKA_slash_PKA_minus_active [geometry]
   rate = k3 * PKA_slash_PKA_minus_active_slash_PKA_sbo_5_sbc__slash_PKA_sbo_5_sbc__cplx
   with k3 = 5.4e-16 litre second^-1
254. PKA_slash_PKA_minus_active_slash_PKA_sbo_6_sbc__1: AMPAR_memb_slash_A831_star__B [geometry_sbo_1_sbc_] + PKA_slash_PKA_minus_active [geometry] <=> PKA_slash_PKA_minus_active_slash_PKA_sbo_6_sbc__slash_PKA_sbo_6_sbc__cplx [geometry]
   rate = k1 * AMPAR_memb_slash_A831_star__B * PKA_slash_PKA_minus_active - k2 * PKA_slash_PKA_minus_active_slash_PKA_sbo_6_sbc__slash_PKA_sbo_6_sbc__cplx
   with k1 = 3.99989e-17 litre^2 10^-6 mole^-1 second^-1, k2 = 2.16e-15 litre second^-1
255. PKA_slash_PKA_minus_active_slash_PKA_sbo_6_sbc__2: PKA_slash_PKA_minus_active_slash_PKA_sbo_6_sbc__slash_PKA_sbo_6_sbc__cplx [geometry] => AMPAR_memb_slash_A831_star__B845_star_ [geometry_sbo_1_sbc_] + PKA_slash_PKA_minus_active [geometry]
   rate = k3 * PKA_slash_PKA_minus_active_slash_PKA_sbo_6_sbc__slash_PKA_sbo_6_sbc__cplx
   with k3 = 5.4e-16 litre second^-1
256. PKA_slash_PKA_minus_active_slash_PKA_sbo_7_sbc__1: AMPAR_memb_slash_A831_star__B [geometry_sbo_1_sbc_] + PKA_slash_PKA_minus_active [geometry] <=> PKA_slash_PKA_minus_active_slash_PKA_sbo_7_sbc__slash_PKA_sbo_7_sbc__cplx [geometry]
   rate = k1 * AMPAR_memb_slash_A831_star__B * PKA_slash_PKA_minus_active - k2 * PKA_slash_PKA_minus_active_slash_PKA_sbo_7_sbc__slash_PKA_sbo_7_sbc__cplx
   with k1 = 3.99989e-17 litre^2 10^-6 mole^-1 second^-1, k2 = 2.16e-15 litre second^-1
257. PKA_slash_PKA_minus_active_slash_PKA_sbo_7_sbc__2: PKA_slash_PKA_minus_active_slash_PKA_sbo_7_sbc__slash_PKA_sbo_7_sbc__cplx [geometry] => AMPAR_memb_slash_A831_star_845_star__B [geometry_sbo_1_sbc_] + PKA_slash_PKA_minus_active [geometry]
   rate = k3 * PKA_slash_PKA_minus_active_slash_PKA_sbo_7_sbc__slash_PKA_sbo_7_sbc__cplx
   with k3 = 5.4e-16 litre second^-1
258. PKA_slash_PKA_minus_active_slash_PKA_sbo_8_sbc__1: AMPAR_memb_slash_A_B831_star_845_star_ [geometry_sbo_1_sbc_] + PKA_slash_PKA_minus_active [geometry] <=> PKA_slash_PKA_minus_active_slash_PKA_sbo_8_sbc__slash_PKA_sbo_8_sbc__cplx [geometry]
   rate = k1 * AMPAR_memb_slash_A_B831_star_845_star_ * PKA_slash_PKA_minus_active - k2 * PKA_slash_PKA_minus_active_slash_PKA_sbo_8_sbc__slash_PKA_sbo_8_sbc__cplx
   with k1 = 3.99989e-17 litre^2 10^-6 mole^-1 second^-1, k2 = 2.16e-15 litre second^-1
259. PKA_slash_PKA_minus_active_slash_PKA_sbo_8_sbc__2: PKA_slash_PKA_minus_active_slash_PKA_sbo_8_sbc__slash_PKA_sbo_8_sbc__cplx [geometry] => AMPAR_memb_slash_A845_star__B831_star_845_star_ [geometry_sbo_1_sbc_] + PKA_slash_PKA_minus_active [geometry]
   rate = k3 * PKA_slash_PKA_minus_active_slash_PKA_sbo_8_sbc__slash_PKA_sbo_8_sbc__cplx
   with k3 = 5.4e-16 litre second^-1
260. PKA_slash_PKA_minus_active_slash_PKA_sbo_9_sbc__1: AMPAR_memb_slash_A845_star__B831_star_ [geometry_sbo_1_sbc_] + PKA_slash_PKA_minus_active [geometry] <=> PKA_slash_PKA_minus_active_slash_PKA_sbo_9_sbc__slash_PKA_sbo_9_sbc__cplx [geometry]
   rate = k1 * AMPAR_memb_slash_A845_star__B831_star_ * PKA_slash_PKA_minus_active - k2 * PKA_slash_PKA_minus_active_slash_PKA_sbo_9_sbc__slash_PKA_sbo_9_sbc__cplx
   with k1 = 3.99989e-17 litre^2 10^-6 mole^-1 second^-1, k2 = 2.16e-15 litre second^-1
261. PKA_slash_PKA_minus_active_slash_PKA_sbo_9_sbc__2: PKA_slash_PKA_minus_active_slash_PKA_sbo_9_sbc__slash_PKA_sbo_9_sbc__cplx [geometry] => AMPAR_memb_slash_A845_star__B831_star_845_star_ [geometry_sbo_1_sbc_] + PKA_slash_PKA_minus_active [geometry]
   rate = k3 * PKA_slash_PKA_minus_active_slash_PKA_sbo_9_sbc__slash_PKA_sbo_9_sbc__cplx
   with k3 = 5.4e-16 litre second^-1